RHEA:21432: malate dehydrogenase [NAD(P)(+)] (part 2 of 2)

- Heliomicrobium gestii (Heliobacterium gestii): mdh, Malate dehydrogenase (P80037; by similarity)
- Herminiimonas arsenicoxydans: mdh, Malate dehydrogenase (A4G5Z9; by sequence model)
- Histophilus somni (strain 129Pt) (Haemophilus somnus): mdh, Malate dehydrogenase (Q0I491; by sequence model)
- Histophilus somni (strain 2336) (Haemophilus somnus): mdh, Malate dehydrogenase (B0UUR6; by sequence model)
- Hydrogenobaculum sp. (strain Y04AAS1): mdh, Malate dehydrogenase (B4U831; by sequence model)
- Hyphomonas neptunium (strain ATCC 15444): mdh, Malate dehydrogenase (Q0BXA0; by sequence model)
- Idiomarina loihiensis (strain ATCC BAA-735 / DSM 15497 / L2-TR): mdh, Malate dehydrogenase (Q5R030; by sequence model)
- Imperata cylindrica (Cogon grass): Malate dehydrogenase, mitochondrial (P84209; by similarity)
- Jannaschia sp. (strain CCS1): mdh, Malate dehydrogenase (Q28U77; by sequence model)
- Janthinobacterium sp. (strain Marseille) (Minibacterium massiliensis): mdh, Malate dehydrogenase (A6SY47; by sequence model)
- Kibdelosporangium aridum: mdh, Malate dehydrogenase (P19978; by sequence model)
- Klebsiella oxytoca: mdh, Malate dehydrogenase (P61894; by sequence model)
- Klebsiella pneumoniae: mdh, Malate dehydrogenase (P0C1G4; by sequence model)
- Klebsiella pneumoniae subsp. pneumoniae (strain ATCC 700721 / MGH 78578): mdh, Malate dehydrogenase (A6TEQ3)
- Klebsiella pneumoniae subsp. rhinoscleromatis: mdh, Malate dehydrogenase (P0C1G5; by sequence model)
- Klebsiella terrigena (Raoultella terrigena): mdh, Malate dehydrogenase (P61895; by sequence model)
- Klebsiella variicola: mdh, Malate dehydrogenase (P61896; by sequence model)
- Klebsiella variicola (strain 342) (Klebsiella pneumoniae): mdh, Malate dehydrogenase (B5XSQ7; by sequence model)
- Kocuria rhizophila (strain ATCC 9341 / DSM 348 / NBRC 103217 / DC2201): mdh, Malate dehydrogenase (B2GKC8; by sequence model)
- Laribacter hongkongensis (strain HLHK9): mdh, Malate dehydrogenase (C1DB66; by sequence model)
- Legionella pneumophila (strain Corby): mdh, Malate dehydrogenase (A5IEF4; by sequence model)
- Legionella pneumophila (strain Lens): mdh, Malate dehydrogenase (Q5WU94; by sequence model)
- Legionella pneumophila (strain Paris): mdh, Malate dehydrogenase (Q5X2T6; by sequence model)
- Legionella pneumophila subsp. pneumophila (strain Philadelphia 1 / ATCC 33152 / DSM 7513): mdh, Malate dehydrogenase (Q5ZT13; by sequence model)
- Leptospira biflexa serovar Patoc (strain Patoc 1 / ATCC 23582 / Paris): mdh, Malate dehydrogenase (B0SN74; by sequence model)
- Leptospira biflexa serovar Patoc (strain Patoc 1 / Ames): mdh, Malate dehydrogenase (B0SF41; by sequence model)
- Leptospira borgpetersenii serovar Hardjo-bovis (strain JB197): mdh, Malate dehydrogenase (Q04RS5; by sequence model)
- Leptospira borgpetersenii serovar Hardjo-bovis (strain L550): mdh, Malate dehydrogenase (Q051U6; by sequence model)
- Leptospira interrogans serogroup Icterohaemorrhagiae serovar Lai (strain 56601): mdh, Malate dehydrogenase (Q8F4A2; by sequence model)
- Leptospira interrogans serogroup Icterohaemorrhagiae serovar copenhageni (strain Fiocruz L1-130): mdh, Malate dehydrogenase (P61975; by sequence model)
- Leptothrix cholodnii (strain ATCC 51168 / LMG 8142 / SP-6) (Leptothrix discophora (strain SP-6)): mdh, Malate dehydrogenase (B1Y8A3; by sequence model)
- Macaca fascicularis (Crab-eating macaque) (Cynomolgus monkey): MDH2, Malate dehydrogenase, mitochondrial (Q4R568; by similarity); PHGDH, D-3-phosphoglycerate dehydrogenase (Q60HD7; by similarity)
- Magnetococcus marinus (strain ATCC BAA-1437 / JCM 17883 / MC-1): mdh, Malate dehydrogenase (A0L5T9; by sequence model)
- Mannheimia succiniciproducens (strain KCTC 0769BP / MBEL55E): mdh, Malate dehydrogenase (Q65T37; by sequence model)
- Maricaulis maris (strain MCS10) (Caulobacter maris): mdh, Malate dehydrogenase (Q0AKT3; by sequence model)
- Medicago sativa (Alfalfa): CMDH, Malate dehydrogenase, cytoplasmic (O48905; by sequence model)
- Mesembryanthemum crystallinum (Common ice plant) (Cryophytum crystallinum): MDH, Malate dehydrogenase, cytoplasmic (O24047; by sequence model)
- Mesorhizobium japonicum (strain LMG 29417 / CECT 9101 / MAFF 303099) (Mesorhizobium loti (strain MAFF 303099)): mdh, Malate dehydrogenase (Q98EC4; by sequence model)
- Methanococcus maripaludis (strain DSM 14266 / JCM 13030 / NBRC 101832 / S2 / LL): mdh, Malate dehydrogenase (Q6LZI3; by similarity)
- Methanopyrus kandleri (strain AV19 / DSM 6324 / JCM 9639 / NBRC 100938): mdh, Malate dehydrogenase (Q8TWG5; by similarity)
- Methanosarcina acetivorans (strain ATCC 35395 / DSM 2834 / JCM 12185 / C2A): mdh, Malate dehydrogenase (Q8TSH7; by similarity)
- Methanosarcina barkeri (strain Fusaro / DSM 804): mdh, Malate dehydrogenase (Q46BQ2; by similarity)
- Methanosarcina mazei (strain ATCC BAA-159 / DSM 3647 / Goe1 / Go1 / JCM 11833 / OCM 88) (Methanosarcina frisia): mdh, Malate dehydrogenase (Q8PVJ7; by similarity)
- Methanosphaera stadtmanae (strain ATCC 43021 / DSM 3091 / JCM 11832 / MCB-3): mdh, Malate dehydrogenase (Q2NGI3; by similarity)
- Methanothermobacter thermautotrophicus (strain ATCC 29096 / DSM 1053 / JCM 10044 / NBRC 100330 / Delta H) (Methanobacterium thermoautotrophicum): mdh, Malate dehydrogenase (O26290; by similarity); comC, L-sulfolactate dehydrogenase (O27273; by similarity)
- Methylibium petroleiphilum (strain ATCC BAA-1232 / LMG 22953 / PM1): mdh, Malate dehydrogenase (A2SHT9; by sequence model)
- Methylobacterium nodulans (strain LMG 21967 / CNCM I-2342 / ORS 2060): mdh, Malate dehydrogenase (B8IJB4; by sequence model)
- Methylobacterium radiotolerans (strain ATCC 27329 / DSM 1819 / JCM 2831 / NBRC 15690 / NCIMB 10815 / 0-1): mdh, Malate dehydrogenase (B1LZN1; by sequence model)
- Methylobacterium sp. (strain 4-46): mdh, Malate dehydrogenase (B0UCF0; by sequence model)
- Methylocella silvestris (strain DSM 15510 / CIP 108128 / LMG 27833 / NCIMB 13906 / BL2): mdh, Malate dehydrogenase (B8EM38; by sequence model)
- Methylococcus capsulatus (strain ATCC 33009 / NCIMB 11132 / Bath): mdh, Malate dehydrogenase (Q60B71; by sequence model)
- Methylorubrum extorquens (strain ATCC 14718 / DSM 1338 / JCM 2805 / NCIMB 9133 / AM1) (Methylobacterium extorquens): mdh, Malate dehydrogenase (Q84FY8; by sequence model)
- Methylorubrum extorquens (strain CM4 / NCIMB 13688) (Methylobacterium extorquens): mdh, Malate dehydrogenase (B7KVX2; by sequence model)
- Methylorubrum extorquens (strain PA1) (Methylobacterium extorquens): mdh, Malate dehydrogenase (A9W386; by sequence model)
- Methylorubrum populi (strain ATCC BAA-705 / NCIMB 13946 / BJ001) (Methylobacterium populi): mdh, Malate dehydrogenase (B1ZG93; by sequence model)
- Microtetraspora glauca: mdh, Malate dehydrogenase (P19979; by sequence model)
- Moritella japonica: mdh, Malate dehydrogenase (Q6AW21; by sequence model)
- Moritella marina (Vibrio marinus): mdh, Malate dehydrogenase (Q6AW23; by sequence model)
- Mus musculus (Mouse): Mdh2, Malate dehydrogenase, mitochondrial (P08249; by similarity); Mdh1, Malate dehydrogenase, cytoplasmic (P14152; physiological direction left-to-right and right-to-left; by similarity)
- Mycobacterium avium (strain 104): mdh, Malate dehydrogenase (A0QCI6; by sequence model)
- Mycobacterium bovis (strain ATCC BAA-935 / AF2122/97): mdh, Malate dehydrogenase (P0A5J7; by sequence model)
- Mycobacterium bovis (strain BCG / Pasteur 1173P2): mdh, Malate dehydrogenase (A1KI28; by sequence model)
- Mycobacterium bovis (strain BCG / Tokyo 172 / ATCC 35737 / TMC 1019): mdh, Malate dehydrogenase (C1AMN4; by sequence model)
- Mycobacterium leprae (strain TN): mdh, Malate dehydrogenase (P50917; by sequence model)
- Mycobacterium marinum (strain ATCC BAA-535 / M): mdh, Malate dehydrogenase (B2HRH5; by sequence model)
- Mycobacterium tuberculosis (strain ATCC 25177 / H37Ra): mdh, Malate dehydrogenase (A5U1T8; by sequence model)
- Mycobacterium tuberculosis (strain ATCC 25618 / H37Rv): mdh, Malate dehydrogenase (P9WK13; by sequence model)
- Mycobacterium tuberculosis (strain CDC 1551 / Oshkosh): mdh, Malate dehydrogenase (P9WK12; by sequence model)
- Mycobacterium ulcerans (strain Agy99): mdh, Malate dehydrogenase (A0PVV1; by sequence model)
- Mycolicibacterium paratuberculosis (strain ATCC BAA-968 / K-10) (Mycobacterium paratuberculosis): mdh, Malate dehydrogenase (P61976; by sequence model)
- Mycolicibacterium vanbaalenii (strain DSM 7251 / JCM 13017 / BCRC 16820 / KCTC 9966 / NRRL B-24157 / PYR-1) (Mycobacterium vanbaalenii): mdh, Malate dehydrogenase (A1T9L9; by sequence model)
- Myxococcus xanthus: mdh, Malate dehydrogenase (Q6ZZC6; by sequence model)
- Natronomonas pharaonis (strain ATCC 35678 / DSM 2160 / CIP 103997 / JCM 8858 / NBRC 14720 / NCIMB 2260 / Gabara) (Halobacterium pharaonis): mdh, Malate dehydrogenase (Q3IU43; by similarity)
- Nitratiruptor sp. (strain SB155-2): mdh, Malate dehydrogenase (A6Q388; by sequence model)
- Nitrobacter hamburgensis (strain DSM 10229 / NCIMB 13809 / X14): mdh, Malate dehydrogenase (Q1QQR2; by sequence model)
- Nitrobacter winogradskyi (strain ATCC 25391 / DSM 10237 / CIP 104748 / NCIMB 11846 / Nb-255): mdh, Malate dehydrogenase (Q3SVK5; by sequence model)
- Nitrosococcus oceani (strain ATCC 19707 / BCRC 17464 / JCM 30415 / NCIMB 11848 / C-107): mdh, Malate dehydrogenase (Q3J7E7; by sequence model)
- Nitrosomonas europaea (strain ATCC 19718 / CIP 103999 / KCTC 2705 / NBRC 14298): mdh, Malate dehydrogenase (Q82WB9; by sequence model)
- Nitrosomonas eutropha (strain DSM 101675 / C91 / Nm57): mdh, Malate dehydrogenase (Q0AFK6; by sequence model)
- Nitrosopumilus maritimus (strain SCM1): mdh, Malate dehydrogenase (A9A450; by similarity)
- Nitrosospira multiformis (strain ATCC 25196 / NCIMB 11849 / C 71): mdh, Malate dehydrogenase (Q2YAQ4; by sequence model)
- Nitzschia alba (Marine diatom): Malate dehydrogenase (P10887; by sequence model)
- Nocardia farcinica (strain IFM 10152): mdh, Malate dehydrogenase (Q5YTI1; by sequence model)
- Nocardioides sp. (strain ATCC BAA-499 / JS614): mdh, Malate dehydrogenase (A1SMP3; by sequence model)
- Nostoc punctiforme (strain ATCC 29133 / PCC 73102): mdh, Malate dehydrogenase (B2J5F8; by sequence model)
- Nostoc sp. (strain PCC 7120 / SAG 25.82 / UTEX 2576): mdh, Malate dehydrogenase (Q8YP78; by sequence model)
- Novosphingobium aromaticivorans (strain ATCC 700278 / DSM 12444 / CCUG 56034 / CIP 105152 / NBRC 16084 / F199): mdh, Malate dehydrogenase (Q2G946; by sequence model)
- Oceanobacillus iheyensis (strain DSM 14371 / CIP 107618 / JCM 11309 / KCTC 3954 / HTE831): mdh, Malate dehydrogenase (Q8EPE2; by sequence model)
- Oryza sativa subsp. japonica (Rice): Os12g0632700, Malate dehydrogenase, glyoxysomal (Q42972; by sequence model); Os10g0478200, Malate dehydrogenase, cytoplasmic (Q7XDC8; by sequence model)
- Paenarthrobacter aurescens (strain TC1): mdh, Malate dehydrogenase (A1R2B5; by sequence model)
- Pan troglodytes (Chimpanzee): PHGDH, D-3-phosphoglycerate dehydrogenase (A5A6P1; by similarity)
- Parabacteroides distasonis (strain ATCC 8503 / DSM 20701 / CIP 104284 / JCM 5825 / NCTC 11152): mdh, Malate dehydrogenase (A6L903; by sequence model)
- Paraburkholderia phymatum (strain DSM 17167 / CIP 108236 / LMG 21445 / STM815) (Burkholderia phymatum): mdh, Malate dehydrogenase (B2JQD2; by sequence model)
- Paraburkholderia phytofirmans (strain DSM 17436 / LMG 22146 / PsJN) (Burkholderia phytofirmans): mdh, Malate dehydrogenase (B2T9P8; by sequence model)
- Paraburkholderia xenovorans (strain LB400): mdh, Malate dehydrogenase (Q13S42; by sequence model)
- Paracidovorax citrulli (strain AAC00-1) (Acidovorax citrulli): mdh, Malate dehydrogenase (A1TP96; by sequence model)
- Paramagnetospirillum magneticum (strain ATCC 700264 / AMB-1) (Magnetospirillum magneticum): mdh, Malate dehydrogenase (Q2W064; by sequence model)
- Parvibaculum lavamentivorans (strain DS-1 / DSM 13023 / NCIMB 13966): mdh, Malate dehydrogenase (A7HT37; by sequence model)
- Pasteurella multocida (strain Pm70): mdh, Malate dehydrogenase (Q9CN86; by sequence model)
- Pectobacterium atrosepticum (strain SCRI 1043 / ATCC BAA-672) (Erwinia carotovora subsp. atroseptica): mdh, Malate dehydrogenase (Q6D9D1; by sequence model)
- Pectobacterium carotovorum subsp. carotovorum (Erwinia carotovora subsp. carotovora): mdh, Malate dehydrogenase (P61897; by sequence model)
- Pectobacterium carotovorum subsp. carotovorum (strain PC1): mdh, Malate dehydrogenase (C6DKH1; by sequence model)
- Pelagibacter ubique (strain HTCC1062): mdh, Malate dehydrogenase (Q4FP28; by sequence model)
- Pelodictyon phaeoclathratiforme (strain DSM 5477 / BU-1): mdh, Malate dehydrogenase (B4SFQ8; by sequence model)
- Phenylobacterium immobile: mdh, Malate dehydrogenase (P19980; by sequence model)
- Photobacterium profundum (strain SS9): mdh, Malate dehydrogenase (P37226; by sequence model)
- Photorhabdus laumondii subsp. laumondii (strain DSM 15139 / CIP 105565 / TT01) (Photorhabdus luminescens subsp. laumondii): mdh, Malate dehydrogenase (Q7MYW9; by sequence model)
- Picrophilus torridus (strain ATCC 700027 / DSM 9790 / JCM 10055 / NBRC 100828 / KAW 2/3): mdh, Malate dehydrogenase (Q6L0C3; by similarity)
- Polaromonas naphthalenivorans (strain CJ2): mdh, Malate dehydrogenase (A1VRQ1; by sequence model)
- Polaromonas sp. (strain JS666 / ATCC BAA-500): mdh, Malate dehydrogenase (Q126N9; by sequence model)
- Polynucleobacter asymbioticus (strain DSM 18221 / CIP 109841 / QLW-P1DMWA-1) (Polynucleobacter necessarius subsp. asymbioticus): mdh, Malate dehydrogenase (A4SWW0; by sequence model)
- Polynucleobacter necessarius subsp. necessarius (strain STIR1): mdh, Malate dehydrogenase (B1XV63; by sequence model)
- Pongo abelii (Sumatran orangutan) (Pongo pygmaeus abelii): MDH2, Malate dehydrogenase, mitochondrial (Q5NVR2; by similarity); PHGDH, D-3-phosphoglycerate dehydrogenase (Q5R7M2; by similarity)
- Prosthecochloris aestuarii (strain DSM 271 / SK 413): mdh, Malate dehydrogenase (B4S9F1; by sequence model)
- Prosthecochloris vibrioformis (Chlorobium vibrioforme): mdh, Malate dehydrogenase (P0C890; by sequence model)
- Proteus mirabilis (strain HI4320): mdh, Malate dehydrogenase (B4F2A1; by sequence model)
- Protochlamydia amoebophila (strain UWE25): mdh, Malate dehydrogenase (Q6MAA3; by sequence model)
- Pseudoalteromonas atlantica (strain T6c / ATCC BAA-1087): mdh, Malate dehydrogenase (Q15YH0; by sequence model)
- Pseudoalteromonas translucida (strain TAC 125): mdh, Malate dehydrogenase (Q3IFH4; by sequence model)
- Pseudomonas putida (strain ATCC 47054 / DSM 6125 / CFBP 8728 / NCIMB 11950 / KT2440): mdh, Probable malate dehydrogenase (Q88Q44; by similarity)
- Pseudomonas putida (strain ATCC 700007 / DSM 6899 / JCM 31910 / BCRC 17059 / LMG 24140 / F1): mdh, Malate dehydrogenase (A5VY92; by sequence model)
- Pseudomonas putida (strain GB-1): mdh, Malate dehydrogenase (B0KMD1; by sequence model)
- Pseudotsuga menziesii (Douglas-fir) (Abies menziesii): Malate dehydrogenase (P85920; by similarity)
- Psychrobacter arcticus (strain DSM 17307 / VKM B-2377 / 273-4): mdh, Malate dehydrogenase (Q4FQU7; by sequence model)
- Psychrobacter cryohalolentis (strain ATCC BAA-1226 / DSM 17306 / VKM B-2378 / K5): mdh, Malate dehydrogenase (Q1Q932; by sequence model)
- Psychrobacter sp. (strain PRwf-1): mdh, Malate dehydrogenase (A5WGM2; by sequence model)
- Psychromonas ingrahamii (strain DSM 17664 / CCUG 51855 / 37): mdh, Malate dehydrogenase (A1SRP8; by sequence model)
- Pyrobaculum aerophilum (strain ATCC 51768 / DSM 7523 / JCM 9630 / CIP 104966 / NBRC 100827 / IM2): mdh, Malate dehydrogenase (Q8ZVB2; by similarity)
- Pyrobaculum calidifontis (strain DSM 21063 / JCM 11548 / VA1): mdh, Malate dehydrogenase (A3MWU9; by similarity)
- Pyrococcus abyssi (strain GE5 / Orsay): mdh, Malate dehydrogenase (Q9V0D5)
- Pyrococcus horikoshii (strain ATCC 700860 / DSM 12428 / JCM 9974 / NBRC 100139 / OT-3): mdh, Malate dehydrogenase (O59028)
- Ralstonia nicotianae (strain ATCC BAA-1114 / GMI1000) (Ralstonia solanacearum): mdh, Malate dehydrogenase (Q8XXW5; by sequence model)
- Ralstonia pickettii (strain 12J): mdh, Malate dehydrogenase (B2U705; by sequence model)
- Rattus norvegicus (Rat): Mdh1, Malate dehydrogenase, cytoplasmic (O88989; physiological direction left-to-right and right-to-left; by similarity); Mdh2, Malate dehydrogenase, mitochondrial (P04636; by similarity)
- Rhizobium etli (strain ATCC 51251 / DSM 11541 / JCM 21823 / NBRC 15573 / CFN 42): mdh, Malate dehydrogenase (Q2K3E9; by sequence model)
- Rhizobium etli (strain CIAT 652): mdh, Malate dehydrogenase (B3PQ91; by sequence model)
- Rhizobium johnstonii (strain DSM 114642 / LMG 32736 / 3841) (Rhizobium leguminosarum bv. viciae): mdh, Malate dehydrogenase (O33525; by sequence model)
- Rhizobium leguminosarum bv. trifolii (strain WSM2304): mdh, Malate dehydrogenase (B5ZSS0; by sequence model)
- Rhizobium meliloti (strain 1021) (Ensifer meliloti) (Sinorhizobium meliloti): mdh, Malate dehydrogenase (Q9EYJ6; by sequence model)
- Rhizobium rhizogenes (strain K84 / ATCC BAA-868) (Agrobacterium radiobacter): mdh, Malate dehydrogenase (B9JCF5; by sequence model)
- Rhizorhabdus wittichii (strain DSM 6014 / CCUG 31198 / JCM 15750 / NBRC 105917 / EY 4224 / RW1) (Sphingomonas wittichii): mdh, Malate dehydrogenase (A5V5U9; by sequence model)
- Rhodococcus jostii (strain RHA1): mdh, Malate dehydrogenase (Q0S365; by sequence model)
- Rhodococcus opacus (strain B4): mdh, Malate dehydrogenase (C1B155; by sequence model)
- Rhodopirellula baltica (strain DSM 10527 / NCIMB 13988 / SH1): mdh, Malate dehydrogenase (Q7UNC6; by sequence model)
- Rhodopseudomonas palustris (strain ATCC BAA-98 / CGA009): mdh, Malate dehydrogenase (P80458; by sequence model)
- Rhodopseudomonas palustris (strain BisA53): mdh, Malate dehydrogenase (Q07UX5; by sequence model)
- Rhodopseudomonas palustris (strain BisB18): mdh2, Malate dehydrogenase 2 (Q20XN0; by sequence model); mdh1, Malate dehydrogenase 1 (Q21CW7; by sequence model)
- Rhodopseudomonas palustris (strain BisB5): mdh, Malate dehydrogenase (Q13DR6; by sequence model)
- Rhodopseudomonas palustris (strain HaA2): mdh, Malate dehydrogenase (Q2J3G8; by sequence model)
- Rhodopseudomonas palustris (strain TIE-1): mdh, Malate dehydrogenase (B3Q761; by sequence model)
- Rhodospirillum centenum (strain ATCC 51521 / SW): mdh, Malate dehydrogenase (B6IYP5; by sequence model)
- Rhodospirillum rubrum: mdh, Malate dehydrogenase (P80459; by similarity)
- Rhodospirillum rubrum (strain ATCC 11170 / ATH 1.1.1 / DSM 467 / LMG 4362 / NCIMB 8255 / S1): mdh, Malate dehydrogenase (Q2RV34; by sequence model)
- Rickettsia africae (strain ESF-5): mdh, Malate dehydrogenase (C3PN92; by sequence model)
- Rickettsia akari (strain Hartford): mdh, Malate dehydrogenase (A8GN82; by sequence model)
- Rickettsia bellii (strain OSU 85-389): mdh, Malate dehydrogenase (A8GWI0; by sequence model)
- Rickettsia bellii (strain RML369-C): mdh, Malate dehydrogenase (Q1RIT9; by sequence model)
- Rickettsia canadensis (strain McKiel): mdh, Malate dehydrogenase (A8EZ58; by sequence model)
- Rickettsia conorii (strain ATCC VR-613 / Malish 7): mdh, Malate dehydrogenase (Q92IA0; by sequence model)
- Rickettsia felis (strain ATCC VR-1525 / URRWXCal2) (Rickettsia azadi): mdh, Malate dehydrogenase (Q4ULY2; by sequence model)
- Rickettsia peacockii (strain Rustic): mdh, Malate dehydrogenase (C4K2E2; by sequence model)
- Rickettsia prowazekii (strain Madrid E): mdh, Malate dehydrogenase (Q9ZDF3; by sequence model)
- Rickettsia rickettsii (strain Iowa): mdh, Malate dehydrogenase (B0BXA8; by sequence model)
- Rickettsia rickettsii (strain Sheila Smith): mdh, Malate dehydrogenase (A8GRV2; by sequence model)
- Rickettsia typhi (strain ATCC VR-144 / Wilmington): mdh, Malate dehydrogenase (Q68WZ8; by sequence model)
- Roseiflexus castenholzii (strain DSM 13941 / HLO8): mdh, Malate dehydrogenase (A7NG29; by sequence model)
- Roseiflexus sp. (strain RS-1): mdh, Malate dehydrogenase (A5UPY6; by sequence model)
- Roseobacter denitrificans (strain ATCC 33942 / OCh 114) (Erythrobacter sp. (strain OCh 114)) (Roseobacter denitrificans): mdh, Malate dehydrogenase (Q169U9; by sequence model)
- Rubrobacter xylanophilus (strain DSM 9941 / JCM 11954 / NBRC 16129 / PRD-1): mdh, Malate dehydrogenase (Q1AWH4; by sequence model)
- Ruegeria pomeroyi (strain ATCC 700808 / DSM 15171 / DSS-3) (Silicibacter pomeroyi): mdh, Malate dehydrogenase (Q5LXE1; by sequence model)
- Saccharolobus solfataricus (strain ATCC 35092 / DSM 1617 / JCM 11322 / P2) (Sulfolobus solfataricus): mdh, Malate dehydrogenase (Q97VN4; by similarity)
- Saccharomyces cerevisiae (strain ATCC 204508 / S288c) (Baker's yeast): MDH1, Malate dehydrogenase, mitochondrial (P17505; by sequence model); MDH2, Malate dehydrogenase, cytoplasmic (P22133; by sequence model); MDH3, Malate dehydrogenase, peroxisomal (P32419; by sequence model)
- Saccharophagus degradans (strain 2-40 / ATCC 43961 / DSM 17024): mdh, Malate dehydrogenase (Q21K60; by sequence model)
- Saccharopolyspora erythraea (strain ATCC 11635 / DSM 40517 / JCM 4748 / NBRC 13426 / NCIMB 8594 / NRRL 2338): mdh, Malate dehydrogenase (A4FFX3; by sequence model)
- Salinibacter ruber (strain DSM 13855 / M31): mdh, Malate dehydrogenase (Q2S289; by sequence model)
- Salmonella agona (strain SL483): mdh, Malate dehydrogenase (B5F7L9; by sequence model)
- Salmonella arizonae (strain ATCC BAA-731 / CDC346-86 / RSK2980): mdh, Malate dehydrogenase (A9MNX5; by sequence model)
- Salmonella choleraesuis (strain SC-B67): mdh, Malate dehydrogenase (Q57JA9; by sequence model)
- Salmonella dublin (strain CT_02021853): mdh, Malate dehydrogenase (B5FIT7; by sequence model)
- Salmonella enteritidis PT4 (strain P125109): mdh, Malate dehydrogenase (B5R0N2; by sequence model)
- Salmonella gallinarum (strain 287/91 / NCTC 13346): mdh, Malate dehydrogenase (B5REV7; by sequence model)
- Salmonella heidelberg (strain SL476): mdh, Malate dehydrogenase (B4TJT3; by sequence model)
- Salmonella muenchen: mdh, Malate dehydrogenase (Q59838; by sequence model)
- Salmonella newport (strain SL254): mdh, Malate dehydrogenase (B4T769; by sequence model)
- Salmonella paratyphi A (strain AKU_12601): mdh, Malate dehydrogenase (B5BGR3; by sequence model)
- Salmonella paratyphi A (strain ATCC 9150 / SARB42): mdh, Malate dehydrogenase (Q7WS85; by sequence model)
- Salmonella paratyphi B (strain ATCC BAA-1250 / SPB7): mdh, Malate dehydrogenase (A9N855; by sequence model)
- Salmonella paratyphi C (strain RKS4594): mdh, Malate dehydrogenase (C0PZQ4; by sequence model)
- Salmonella schwarzengrund (strain CVM19633): mdh, Malate dehydrogenase (B4TWK9; by sequence model)
- Salmonella typhi: mdh, Malate dehydrogenase (Q8Z3E0; by sequence model)
- Salmonella typhimurium (strain LT2 / SGSC1412 / ATCC 700720): mdh, Malate dehydrogenase (P25077; by sequence model)
- Schistosoma mansoni (Blood fluke): Malate dehydrogenase, mitochondrial (P37227; by sequence model)
- Schizosaccharomyces pombe (strain 972 / ATCC 24843) (Fission yeast): MDH1, Malate dehydrogenase, mitochondrial (Q9Y7R8)
- Serratia proteamaculans (strain 568): mdh, Malate dehydrogenase (A8G8Y7; by sequence model)
- Shewanella amazonensis (strain ATCC BAA-1098 / SB2B): mdh, Malate dehydrogenase (A1S3C4; by sequence model)
- Shewanella baltica (strain OS155 / ATCC BAA-1091): mdh, Malate dehydrogenase (A3D075; by sequence model)
- Shewanella baltica (strain OS185): mdh, Malate dehydrogenase (A6WSM1; by sequence model)
- Shewanella baltica (strain OS195): mdh, Malate dehydrogenase (A9L340; by sequence model)
- Shewanella baltica (strain OS223): mdh, Malate dehydrogenase (B8EB55; by sequence model)
- Shewanella denitrificans (strain OS217 / ATCC BAA-1090 / DSM 15013): mdh, Malate dehydrogenase (Q12R11; by sequence model)
- Shewanella frigidimarina (strain NCIMB 400): mdh, Malate dehydrogenase (Q07YA5; by sequence model)
- Shewanella halifaxensis (strain HAW-EB4): mdh, Malate dehydrogenase (B0TUH8; by sequence model)
- Shewanella loihica (strain ATCC BAA-1088 / PV-4): mdh, Malate dehydrogenase (A3QB91; by sequence model)
- Shewanella oneidensis (strain ATCC 700550 / JCM 31522 / CIP 106686 / LMG 19005 / NCIMB 14063 / MR-1): mdh, Malate dehydrogenase (P82177)
- Shewanella pealeana (strain ATCC 700345 / ANG-SQ1): mdh, Malate dehydrogenase (A8H0U0; by sequence model)
- Shewanella piezotolerans (strain WP3 / JCM 13877): mdh, Malate dehydrogenase (B8CSY7; by sequence model)
- Shewanella putrefaciens (strain CN-32 / ATCC BAA-453): mdh, Malate dehydrogenase (A4YAE8; by sequence model)
- Shewanella sediminis (strain HAW-EB3): mdh, Malate dehydrogenase (A8FRU0; by sequence model)
- Shewanella sp. (strain ANA-3): mdh, Malate dehydrogenase (A0L113; by sequence model)
- Shewanella sp. (strain MR-4): mdh, Malate dehydrogenase (Q0HEW2; by sequence model)
- Shewanella sp. (strain MR-7): mdh, Malate dehydrogenase (Q0HZ38; by sequence model)
- Shewanella sp. (strain W3-18-1): mdh, Malate dehydrogenase (A1RFX8; by sequence model)
- Shewanella woodyi (strain ATCC 51908 / MS32): mdh, Malate dehydrogenase (B1KGG7; by sequence model)
- Shigella boydii serotype 18 (strain CDC 3083-94 / BS512): mdh, Malate dehydrogenase (B2U1U9; by sequence model)
- Shigella boydii serotype 4 (strain Sb227): mdh, Malate dehydrogenase (Q31WA4; by sequence model)
- Shigella dysenteriae serotype 1 (strain Sd197): mdh, Malate dehydrogenase (Q32BA3; by sequence model)
- Shigella flexneri: mdh, Malate dehydrogenase (Q83Q04; by sequence model)
- Shigella flexneri serotype 5b (strain 8401): mdh, Malate dehydrogenase (Q0T052; by sequence model)
- Shigella sonnei (strain Ss046): mdh, Malate dehydrogenase (Q3YX11; by sequence model)
- Shouchella clausii (strain KSM-K16) (Alkalihalobacillus clausii): mdh, Malate dehydrogenase (Q5WEG2; by sequence model)
- Sinorhizobium fredii (strain NBRC 101917 / NGR234): mdh, Malate dehydrogenase (C3M9U0; by sequence model)
- Sinorhizobium medicae (strain WSM419) (Ensifer medicae): mdh, Malate dehydrogenase (A6UDP3; by sequence model)
- Sorangium cellulosum (strain So ce56) (Polyangium cellulosum (strain So ce56)): mdh, Malate dehydrogenase (A9EZV5; by sequence model)
- Sphingopyxis alaskensis (strain DSM 13593 / LMG 18877 / RB2256) (Sphingomonas alaskensis): mdh, Malate dehydrogenase (Q1GQY3; by sequence model)
- Staphylococcus carnosus (strain TM300): mdh, Malate dehydrogenase (B9DK67; by sequence model)
- Staphylococcus epidermidis (strain ATCC 12228 / FDA PCI 1200): mdh, Malate dehydrogenase (Q8CQ25; by sequence model)
- Staphylococcus epidermidis (strain ATCC 35984 / DSM 28319 / BCRC 17069 / CCUG 31568 / BM 3577 / RP62A): mdh, Malate dehydrogenase (Q5HR46; by sequence model)
- Staphylococcus saprophyticus subsp. saprophyticus (strain ATCC 15305 / DSM 20229 / NCIMB 8711 / NCTC 7292 / S-41): mdh, Malate dehydrogenase (Q49VN8; by sequence model)
- Stenotrophomonas maltophilia (Pseudomonas maltophilia) (Xanthomonas maltophilia): mdh, Malate dehydrogenase (P80541; by sequence model)
- Stenotrophomonas maltophilia (strain K279a): mdh, Malate dehydrogenase (B2FQL8; by sequence model)
- Stenotrophomonas maltophilia (strain R551-3): mdh, Malate dehydrogenase (B4SLI5; by sequence model)
- Streptomyces atratus: mdh, Malate dehydrogenase (P19982; by sequence model)
- Streptomyces griseus subsp. griseus (strain JCM 4626 / CBS 651.72 / NBRC 13350 / KCC S-0626 / ISP 5235): mdh, Malate dehydrogenase (B1W3N4; by sequence model)
- Streptosporangium roseum: mdh, Malate dehydrogenase (P19983; by sequence model)
- Sulfolobus acidocaldarius (strain ATCC 33909 / DSM 639 / JCM 8929 / NBRC 15157 / NCIMB 11770): mdh, Malate dehydrogenase (P11386; by similarity)
- Sulfurimonas denitrificans (strain ATCC 33889 / DSM 1251) (Thiomicrospira denitrificans (strain ATCC 33889 / DSM 1251)): mdh, Malate dehydrogenase (Q30RQ5; by sequence model)
- Sulfurisphaera tokodaii (strain DSM 16993 / JCM 10545 / NBRC 100140 / 7) (Sulfolobus tokodaii): mdh, Malate dehydrogenase (P58407; by similarity)
- Sus scrofa (Pig): PHGDH, D-3-phosphoglycerate dehydrogenase (A5GFY8; by similarity); MDH2, Malate dehydrogenase, mitochondrial (P00346; by similarity); MDH1, Malate dehydrogenase, cytoplasmic (P11708; physiological direction left-to-right and right-to-left; by similarity)
- Symbiobacterium thermophilum (strain DSM 24528 / JCM 14929 / IAM 14863 / T): mdh, Malate dehydrogenase (Q67LB8; by sequence model)
- Synechocystis sp. (strain ATCC 27184 / PCC 6803 / Kazusa): mdh, Malate dehydrogenase (Q55383; by sequence model)
- Syntrophotalea carbinolica (strain DSM 2380 / NBRC 103641 / GraBd1) (Pelobacter carbinolicus): mdh, Malate dehydrogenase (Q3A5S0; by sequence model)
- Teredinibacter turnerae (strain ATCC 39867 / T7901): mdh, Malate dehydrogenase (C5BU70; by sequence model)
- Thermobifida fusca (strain YX): mdh, Malate dehydrogenase (Q47TT4; by sequence model)
- Thermoleophilum album: mdh, Malate dehydrogenase (P33163; by sequence model)
- Thermomicrobium roseum (strain ATCC 27502 / DSM 5159 / P-2): mdh, Malate dehydrogenase (B9KZS7; by sequence model)
- Thermoplasma acidophilum (strain ATCC 25905 / DSM 1728 / JCM 9062 / NBRC 15155 / AMRC-C165): mdh, Malate dehydrogenase (Q9HJL5; by similarity)
- Thermoplasma volcanium (strain ATCC 51530 / DSM 4299 / JCM 9571 / NBRC 15438 / GSS1): mdh, Malate dehydrogenase (Q979N9; by similarity)
- Thermoproteus tenax (strain ATCC 35583 / DSM 2078 / JCM 9277 / NBRC 100435 / Kra 1): mdh, Malate dehydrogenase (Q704B2; by similarity)
- Thermus thermophilus: mdh, Malate dehydrogenase (P10584; by sequence model)
- Thermus thermophilus (strain ATCC 27634 / DSM 579 / HB8): mdh, Malate dehydrogenase (Q5SKV7; by sequence model)
- Thermus thermophilus (strain ATCC BAA-163 / DSM 7039 / HB27): mdh, Malate dehydrogenase (P61977; by sequence model)
- Thiemannella venezuelensis (Planomonospora venezuelensis): mdh, Malate dehydrogenase (P19981; by sequence model)
- Thioalkalivibrio sulfidiphilus (strain HL-EbGR7): mdh, Malate dehydrogenase (B8GPC3; by sequence model)
- Trichlorobacter lovleyi (strain ATCC BAA-1151 / DSM 17278 / SZ) (Geobacter lovleyi): mdh, Malate dehydrogenase (B3E9R5; by sequence model)
- Trichormus variabilis (strain ATCC 29413 / PCC 7937) (Anabaena variabilis): mdh, Malate dehydrogenase (Q3MDN9; by sequence model)
- Variovorax paradoxus (strain S110): mdh, Malate dehydrogenase (C5CSI5; by sequence model)
- Verminephrobacter eiseniae (strain EF01-2): mdh, Malate dehydrogenase (A1WR02; by sequence model)
- Vibrio atlanticus (strain LGP32) (Vibrio splendidus (strain Mel32)): mdh, Malate dehydrogenase (B7VID0; by sequence model)
- Vibrio campbellii (strain ATCC BAA-1116): mdh, Malate dehydrogenase (A7MWD3; by sequence model)
- Vibrio cholerae serotype O1 (strain ATCC 39315 / El Tor Inaba N16961): mdh, Malate dehydrogenase (Q9KUT3)
- Vibrio mimicus: mdh, Malate dehydrogenase (Q9L8F6; by sequence model)
- Vibrio parahaemolyticus serotype O3:K6 (strain RIMD 2210633): mdh, Malate dehydrogenase (Q87SU7; by sequence model)
- Vibrio vulnificus (strain CMCP6): mdh, Malate dehydrogenase (Q8DEC2; by sequence model)
- Vibrio vulnificus (strain YJ016): mdh, Malate dehydrogenase (Q7MP97; by sequence model)
- Vogesella indigofera (Pseudomonas indigofera): mdh, Malate dehydrogenase (P80538; by sequence model)
- Wolbachia pipientis subsp. Culex pipiens (strain wPip): mdh, Malate dehydrogenase (B3CM44; by sequence model)
- Wolbachia pipientis wMel: mdh, Malate dehydrogenase (Q73G44; by sequence model)
- Wolbachia sp. subsp. Brugia malayi (strain TRS): mdh, Malate dehydrogenase (Q5GT41; by sequence model)
- Wolbachia sp. subsp. Drosophila simulans (strain wRi): mdh, Malate dehydrogenase (C0R4Y0; by sequence model)
- Wolinella succinogenes (strain ATCC 29543 / DSM 1740 / CCUG 13145 / JCM 31913 / LMG 7466 / NCTC 11488 / FDC 602W) (Vibrio succinogenes): mdh, Malate dehydrogenase (Q7M9A7; by sequence model)
- Xanthobacter versatilis: mdh, Malate dehydrogenase (A7IBL9; by sequence model)
- Xanthomonas campestris pv. campestris (strain 8004): mdh, Malate dehydrogenase (Q4URH2; by sequence model)
- Xanthomonas campestris pv. campestris (strain ATCC 33913 / DSM 3586 / NCPPB 528 / LMG 568 / P 25): mdh, Malate dehydrogenase (Q8PC25; by sequence model)
- Xanthomonas campestris pv. campestris (strain B100): mdh, Malate dehydrogenase (B0RU49; by sequence model)
- Xanthomonas citri pv. citri (strain 306): mdh, Malate dehydrogenase (Q8PNP8; by sequence model)
- Xanthomonas euvesicatoria pv. vesicatoria (strain 85-10) (Xanthomonas campestris pv. vesicatoria): mdh, Malate dehydrogenase (Q3BWU8; by sequence model)
- Xanthomonas oryzae pv. oryzae (strain KACC10331 / KXO85): mdh, Malate dehydrogenase (Q5H496; by sequence model)
- Xanthomonas oryzae pv. oryzae (strain MAFF 311018): mdh, Malate dehydrogenase (Q2P736; by sequence model)
- Xanthomonas oryzae pv. oryzae (strain PXO99A): mdh, Malate dehydrogenase (B2SMP6; by sequence model)
- Xenopus laevis (African clawed frog): mdh1, Malate dehydrogenase, cytoplasmic (Q6PAB3)
- Xenopus tropicalis (Western clawed frog) (Silurana tropicalis): mdh1, Malate dehydrogenase, cytoplasmic (Q6DIY9)
- Xylella fastidiosa (strain 9a5c): mdh, Malate dehydrogenase (Q9PE17; by sequence model)
- Xylella fastidiosa (strain M12): mdh, Malate dehydrogenase (B0U5Q1; by sequence model)
- Xylella fastidiosa (strain M23): mdh, Malate dehydrogenase (B2I8M1; by sequence model)
- Xylella fastidiosa (strain Temecula1 / ATCC 700964): mdh, Malate dehydrogenase (Q87E35; by sequence model)
- Yersinia enterocolitica serotype O:8 / biotype 1B (strain NCTC 13174 / 8081): mdh, Malate dehydrogenase (A1JIV0; by sequence model)
- Yersinia pestis: mdh, Malate dehydrogenase (P61892; by sequence model)
- Yersinia pestis (strain Pestoides F): mdh, Malate dehydrogenase (A4TRK3; by sequence model)
- Yersinia pestis bv. Antiqua (strain Angola): mdh, Malate dehydrogenase (A9R584; by sequence model)
- Yersinia pestis bv. Antiqua (strain Antiqua): mdh, Malate dehydrogenase (Q1CBY7; by sequence model)
- Yersinia pestis bv. Antiqua (strain Nepal516): mdh, Malate dehydrogenase (Q1CEJ3; by sequence model)
- Yersinia pseudotuberculosis serotype I (strain IP32953): mdh, Malate dehydrogenase (P0C7R5; by sequence model)
- Yersinia pseudotuberculosis serotype IB (strain PB1/+): mdh, Malate dehydrogenase (B2K2N5; by sequence model)
- Yersinia pseudotuberculosis serotype O:1b (strain IP 31758): mdh, Malate dehydrogenase (A7FMU2; by sequence model)
- Yersinia pseudotuberculosis serotype O:3 (strain YPIII): mdh, Malate dehydrogenase (B1JMK1; by sequence model)

Literature: PMID:13345798, PMID:9639601, PMID:5637713, PMID:19555779, PMID:25406093, PMID:4313528
